Pathway: tetrahydrofolate biosynthesis
Organism: Mus musculus (Mouse)

Class: Cofactor biosynthesis

Sub-pathway: 5,6,7,8-tetrahydrofolate from 7,8-dihydrofolate
Step 1 of 1: Dihydrofolate reductase, gene Dhfr, UniProt P00375, EC 1.5.1.3
  7,8-dihydrofolate + NADPH + H(+) => (6S)-5,6,7,8-tetrahydrofolate + NADP(+) [RHEA:15009] PMID:19748785, PMID:25980602
  Location: Mitochondrion. Cytoplasm. Nucleus
  Evidence for the pathway: by similarity
